ACH1, Ach1p (Saccharomyces cerevisiae S288c)
============================================

Lipid-related gene in the LIPID MAPS Proteome Database (LMP007230). Gene ID 852266. UniProt P32316.

Synonyms: -
EC Number: 3.1.2.1
Catalytic Activity: Acetyl-CoA + H(2)O = CoA + acetate.
Function: Presumably involved in regulating the intracellular acetyl-CoA pool for fatty acid and cholesterol synthesis and fatty acid oxidation. It may be involved in overall regulation of acetylation during melatonin synthesis.
Ptm: Glycosylated; contains mannose.
Similarity: Belongs to the acetyl-CoA hydrolase/transferase family
Similarity: Belongs to the acetyl-CoA hydrolase/transferase family. {ECO:0000305}.
Subcellular Location: Cytoplasm .
Subcellular Location: Cytoplasm {ECO:0000269 PubMed:11502169}.
Subunit: Monomer.
KEGG pathways: Pyruvate metabolism
GO function: acetate CoA-transferase activity (IDA); acetyl-CoA hydrolase activity (IDA)
GO process: acetate metabolic process (IMP); acetyl-CoA metabolic process (IEA)
GO component: cytosol (IDA); mitochondrion (IDA)
Domains: AcetylCoA_hyd_C; ActCoA_hydro